Organism: Homo sapiens
EC: 2.7.11.1
Location: Cytoplasm
General function: Involved in Rho guanyl-nucleotide exchange factor activity
Specific function: Promotes the exchange of GDP by GTP. Together with leukocyte antigen-related (LAR) protein, it could play a role in coordinating cell-matrix and cytoskeletal rearrangements necessary for cell migration and cell growth
Domains: SH3_1 (PF00018), Pkinase (PF00069), I-set (PF07679), RhoGEF (PF00621), Spectrin (PF00435)

Associated metabolites
Guanosine triphosphate

Gene Ontology
Component: intracellular; cell part
Function: enzyme regulator activity; protein kinase activity; protein serine/threonine kinase activity; nucleoside-triphosphatase regulator activity; gtpase regulator activity; small gtpase regulator activity; adenyl nucleotide binding; catalytic activity; binding; transferase activity; transferase activity, transferring phosphorus-containing groups; kinase activity; nucleoside binding; purine nucleoside binding; ras guanyl-nucleotide exchange factor activity; adenyl ribonucleotide binding; atp binding; rho guanyl-nucleotide exchange factor activity
Process: regulation of signal transduction; regulation of cell communication; regulation of small gtpase mediated signal transduction; regulation of ras protein signal transduction; protein amino acid phosphorylation; regulation of rho protein signal transduction; phosphorylation; phosphate metabolic process; phosphorus metabolic process; regulation of cellular process; cellular metabolic process; regulation of biological process; biological regulation; metabolic process

References
PMID 14702039, PMID 15489334, PMID 18669648, PMID 17081983, PMID 19413330, PMID 16094384, PMID 15372022, PMID 17344846, PMID 8643598, PMID 10341202, PMID 9790533

Protein: Triple functional domain protein (gene TRIO, UniProt O75962, HMDBP08613, locus 5p15.2); also called PTPRF-interacting protein